Multidrug export protein EmrA (emrA, b2685, UniProt P27303)

Organism: Escherichia coli K-12 MG1655
General function: response to antibiotic
Specific function: Part of the tripartite efflux system EmrAB-TolC, which confers resistance to antibiotics such as CCCP, FCCP, 2,4-dinitrophenol and nalidixic acid. EmrA is a drug-binding protein that provides a physical link between EmrB and TolC.

Gene Ontology:
Function: drug transmembrane transporter activity; integral component of membrane; intrinsic component of periplasmic side of plasma membrane; intrinsic component of plasma membrane; response to antibiotic